NAD+---diphthamide ADP-ribosyltransferase (EC 2.4.2.36): catalytic mechanism

Exotoxin A (ETA) from Pseudomonas aeruginosa is an NAD+-diphthamide ADP-ribosyltransferase from the enzyme family of mono-ADP-ribosyltransferases. It catalyses the ADP-ribosylation of eukaryotic elongation factor 2 (eEF2). Inactivation of eEF2 then results in cessation of protein synthesis and eventual cellular death.
Reference protein: Elongation factor 2, EFT1 (P32324) of Saccharomyces cerevisiae (strain ATCC 204508 / S288c) (Baker's yeast); Exotoxin A, eta (P11439) of Pseudomonas aeruginosa (strain ATCC 15692 / DSM 22644 / CIP 104116 / JCM 14847 / LMG 12228 / 1C / PRS 101 / PAO1)
Reaction: diphthamide residue (CHEBI:16692) + NAD(1-) (CHEBI:57540) => N-(ADP-D-ribosyl)diphthamide(1-) residue (CHEBI:82697) + hydron (CHEBI:15378) + nicotinamide (CHEBI:17154)

Catalytic residues:
- Glu578 (Glu553 in PDB 1zm2 chain F, CATH 3.90.175.10): electrostatic stabiliser

Mechanism proposal 1 (rating 3 of 3): The reaction takes place via an SN1 mechanism. Cleavage of the NC1-NN1 glycosidic bond in NAD+ takes place. Glu 553 stabilises the positive charge on the oxacarbenium intermediate. NE2 atom of the diphthamide residue of eEF2 nucleophilically attacks the NC1 atom on the oxacarbenium ion. The product is then deprotonated and released.
Step 1. 
References: Exotoxin A–eEF2 complex structure indicates ADP ribosylation by ribosome mimicry (PMID:16107839); Elucidation of eukaryotic elongation factor-2 contact sites within the catalytic domain of Pseudomonas aeruginosa exotoxin A (PMID:14733615); A family of killer toxins. Exploring the mechanism of ADP-ribosylating toxins. (PMID:16956368)
